Organism: Clostridium novyi (strain NT)

Sub-pathway: N-acetyl-alpha-D-glucosamine 1-phosphate from alpha-D-glucosamine 6-phosphate (route II)
Step 2 of 2: Bifunctional protein GlmU, gene glmU (NT01CX_1014), UniProt A0PXK8, EC 2.7.7.23, 2.3.1.157
  alpha-D-glucosamine 1-phosphate + acetyl-CoA = N-acetyl-alpha-D-glucosamine 1-phosphate + CoA + H(+) [RHEA:13725]
  N-acetyl-alpha-D-glucosamine 1-phosphate + UTP + H(+) = UDP-N-acetyl-alpha-D-glucosamine + diphosphate [RHEA:13509]
  Cofactors: Mg(2+)
  Location: Cytoplasm
  Function: Catalyzes the last two sequential reactions in the de novo biosynthetic pathway for UDP-N-acetylglucosamine (UDP-GlcNAc). The C-terminal domain catalyzes the transfer of acetyl group from acetyl coenzyme A to glucosamine-1-phosphate (GlcN-1-P) to produce N-acetylglucosamine-1-phosphate (GlcNAc-1-P), which is converted into UDP-GlcNAc by the transfer of uridine 5-monophosphate (from uridine 5-triphosphate), a reaction catalyzed by the N-terminal domain.
  Evidence for the pathway: by sequence model

Sub-pathway: UDP-N-acetyl-alpha-D-glucosamine from N-acetyl-alpha-D-glucosamine 1-phosphate
Step 1 of 1: Bifunctional protein GlmU, gene glmU (NT01CX_1014), UniProt A0PXK8, EC 2.7.7.23, 2.3.1.157
  alpha-D-glucosamine 1-phosphate + acetyl-CoA = N-acetyl-alpha-D-glucosamine 1-phosphate + CoA + H(+) [RHEA:13725]
  N-acetyl-alpha-D-glucosamine 1-phosphate + UTP + H(+) = UDP-N-acetyl-alpha-D-glucosamine + diphosphate [RHEA:13509]
  Cofactors: Mg(2+)
  Location: Cytoplasm
  Function: Catalyzes the last two sequential reactions in the de novo biosynthetic pathway for UDP-N-acetylglucosamine (UDP-GlcNAc). The C-terminal domain catalyzes the transfer of acetyl group from acetyl coenzyme A to glucosamine-1-phosphate (GlcN-1-P) to produce N-acetylglucosamine-1-phosphate (GlcNAc-1-P), which is converted into UDP-GlcNAc by the transfer of uridine 5-monophosphate (from uridine 5-triphosphate), a reaction catalyzed by the N-terminal domain.
  Evidence for the pathway: by sequence model

Pathway: UDP-N-acetyl-alpha-D-glucosamine biosynthesis (nucleotide-sugar biosynthesis) in Clostridium novyi (strain NT).
